Organism: Arabidopsis thaliana
Source: AraCyc PMN 17

Steps:
1. an acetoacetyl-[acp] + NADPH + H+ => a (3R)-3-hydroxybutanoyl-[acp] + NADP+ (EC 1.1.1.100)
   enzyme: acetoacetyl-[acyl-carrier-protein]:NADPH+ oxidoreductase, encoded by AT1G24360.1
2. a (3R)-3-hydroxybutanoyl-[acp] => H2O + a (2E)-but-2-enoyl-[acp] (EC 4.2.1.59)
   enzyme: 3-hydroxyacyl-[acyl-carrier-protein] dehydratase, encoded by AT2G22230
3. a (2E)-but-2-enoyl-[acp] + NADPH + H+ => a butanoyl-[acp] + NADP+ (EC 1.3.1.104, 1.3.1.10, 1.3.1.39)
   no enzyme is linked to this step in the database
4. a butanoyl-[acp] + malonyl-CoA + H+ => a 3-oxohexanoyl-[acp] + CO2 + coenzyme A (EC 2.3.1.41)
   no enzyme is linked to this step in the database
5. a 3-oxohexanoyl-[acp] + NADPH + H+ => a (3R)-3-hydroxyhexanoyl-[acp] + NADP+ (EC 1.1.1.100)
   enzyme: (R)-3-hydroxyhexanoyl-[acyl-carrier-protein]:NADP+ oxidoreductase, encoded by AT1G24360.1
6. a (3R)-3-hydroxyhexanoyl-[acp] => a (2E)-hex-2-enoyl-[acp] + H2O (EC 4.2.1.59)
   no enzyme is linked to this step in the database
7. a (2E)-hex-2-enoyl-[acp] + NADPH + H+ => a hexanoyl-[acp] + NADP+ (EC 1.3.1.104, 1.3.1.10, 1.3.1.39)
   no enzyme is linked to this step in the database
8. a hexanoyl-[acp] + malonyl-CoA + H+ => a 3-oxooctanoyl-[acp] + CO2 + coenzyme A (EC 2.3.1.41)
   no enzyme is linked to this step in the database
9. a 3-oxooctanoyl-[acp] + NADPH + H+ => a (3R)-3-hydroxyoctanoyl-[acp] + NADP+ (EC 1.1.1.100)
   enzyme: (R)-3-hydroxyoctanoyl-[acyl-carrier-protein]:NADP+ oxidoreductase, encoded by AT1G24360.1
10. a (3R)-3-hydroxyoctanoyl-[acp] => a (2E)-oct-2-enoyl-[acp] + H2O (EC 4.2.1.59)
   no enzyme is linked to this step in the database
11. a (2E)-oct-2-enoyl-[acp] + NADPH + H+ => an octanoyl-[acp] + NADP+ (EC 1.3.1.104, 1.3.1.10, 1.3.1.39)
   no enzyme is linked to this step in the database
12. an octanoyl-[acp] + malonyl-CoA + H+ => a 3-oxodecanoyl-[acp] + CO2 + coenzyme A (EC 2.3.1.41)
   no enzyme is linked to this step in the database
13. a 3-oxodecanoyl-[acp] + NADPH + H+ => a (3R)-3-hydroxydecanoyl-[acp] + NADP+ (EC 1.1.1.100)
   enzyme: (R)-3-hydroxydecanoyl-[acyl-carrier-protein]:NADP+ oxidoreductase, encoded by AT1G24360.1
14. a (3R)-3-hydroxydecanoyl-[acp] => a (2E)-dec-2-enoyl-[acp] + H2O (EC 4.2.1.59)
   no enzyme is linked to this step in the database
15. a (2E)-dec-2-enoyl-[acp] + NADPH + H+ => a decanoyl-[acp] + NADP+ (EC 1.3.1.104, 1.3.1.10, 1.3.1.39)
   no enzyme is linked to this step in the database
16. a decanoyl-[acp] + malonyl-CoA + H+ => a 3-oxododecanoyl-[acp] + CO2 + coenzyme A (EC 2.3.1.41)
   no enzyme is linked to this step in the database
17. a 3-oxododecanoyl-[acp] + NADPH + H+ => a (3R)-3-hydroxydodecanoyl-[acp] + NADP+ (EC 1.1.1.100)
   enzyme: (R)-3-hydroxydodecanoyl-[acyl-carrier-protein]:NADP+ oxidoreductase, encoded by AT1G24360.1
18. a (3R)-3-hydroxydodecanoyl-[acp] => a (2E)-dodec-2-enoyl-[acp] + H2O (EC 4.2.1.59)
   no enzyme is linked to this step in the database
19. a (2E)-dodec-2-enoyl-[acp] + NADPH + H+ => a dodecanoyl-[acp] + NADP+ (EC 1.3.1.104, 1.3.1.10, 1.3.1.39)
   no enzyme is linked to this step in the database
20. a dodecanoyl-[acp] + malonyl-CoA + H+ => a 3-oxotetradecanoyl-[acp] + CO2 + coenzyme A (EC 2.3.1.41)
   no enzyme is linked to this step in the database
21. a 3-oxotetradecanoyl-[acp] + NADPH + H+ => a (3R)-3-hydroxytetradecanoyl-[acp] + NADP+ (EC 1.1.1.100)
   enzyme: (R)-3-hydroxymyristoyl-[acyl-carrier-protein]:NADP+ oxidoreductase, encoded by AT1G24360.1
22. a (3R)-3-hydroxytetradecanoyl-[acp] => a (2E)-tetradec-2-enoyl-[acp] + H2O (EC 4.2.1.59)
   no enzyme is linked to this step in the database
23. a (2E)-tetradec-2-enoyl-[acp] + NADPH + H+ => a myristoyl-[acp] + NADP+ (EC 1.3.1.104, 1.3.1.10, 1.3.1.39)
   no enzyme is linked to this step in the database
24. a myristoyl-[acp] + H2O => a soluble [acyl-carrier protein] + tetradecanoate + H+ (EC 3.1.2.14)
   enzyme: oleoyl-[acyl-carrier-protein] hydrolase, encoded by AT1G66550
   enzyme: acyl-lipid thioesterase, encoded by AT1G35290
25. a dodecanoyl-[acp] + H2O => a soluble [acyl-carrier protein] + dodecanoate + H+ (EC 3.1.2.21)
   no enzyme is linked to this step in the database
   follows step 19

Genes (4): AT1G24360, AT2G22230, WRKY67, AT1G35290

This is the pathway tetradecanoate biosynthesis (mitochondria)

Identifier: PWY66-430
Pathway class: Fatty Acid Biosynthesis
Linked pathways: an octanoyl-[acp] -> lipoate biosynthesis and incorporation I
References: PMID 11094259, 10446384, 15952903, 17112527, 9187370, 2137086, 9037098, 10671542

Summary:
General Background Fatty acids are key building blocks for the phospholipid components of cell membranes. They are also determinants of intracellular communication in the form of lipid second messengers [PMID 11094259] and fatty acyl moieties of proteins that modify their location and function [PMID 10446384]. There are two basic types of fatty acid biosynthesis systems, named type I and type II. Type I systems are found in lower eukaryotes and animals, while type II systems are found in bacteria, plants [PMID 15952903], parasites of the Apicomplexa phylum [PMID 17112527] and mitochondria [PMID 12882974, 12654921]. Thus both systems operate in animals - the type I system in the cytosol, (see palmitate biosynthesis (cytoplasm)), and the type II system in the mitochondria (this pathway). The main difference between the two systems is that type I systems consist of one (in the case of animals) or two (in the case of fungi) large multifunctional gene products that form a single complex that contains all of the reaction centers required to produce a fatty acid (see fatty acid synthase from Homo sapiens), while in type II systems the different reactions are catalyzed by a series of individual soluble proteins that are each encoded by a discrete gene, and the pathway intermediates are transferred between the enzymes as thioesters of a soluble [acyl-carrier protein]. About This Pathway The contribution of the mitochondrial pathway counts for only a few percentage of the overall cellular fatty acid biosynthesis, as the bulk of endogenously derived fatty acids is synthesized in the cytosol by the type I fatty acid synthase system [PMID 9187370]. The mitochondrial pathway is believed to provide the octanoyl group that is required for the endogenous synthesis of (R)-lipoate. Additionally there is putative evidence suggesting its involvement in remodeling of cardiolipins [PMID 1397269, 8595652]. The mitochondrial FAS pathway is indespensible, as demonstrated by the observation that the inactivation of any FAS II gene in yeast results in the loss of mitochondrially encoded cytochromes and ultimately in a respiratory-deficient phenotype. The pathway starts with malonyl-[acp], whose production is described in the pathway fatty acid biosynthesis initiation (mitochondria). The malonyl moiety is attached to the mitochondrial acyl carrier protein, which is encoded by the HS00112 gene. The four steps of the iterative fatty acid biosynthesis process - malonyltransfer, reduction of the oxo group to a 3R hydroxy group, dehydration, which forms a trans double bond, and reduction of this bond, are carried out by the 3-oxoacyl-[acyl-carrier protein] reductase (a heterotetramer encoded by a HS03575 and HS07256 genes), a hydroxyacyl-thioester dehydratase type 2 (encoded by G66-33210), a mitochondrial trans-2-enoyl-[acyl-carrier protein] reductase (encoded by HS04010), and a mitochondrial 3-oxoacyl-[acyl-carrier-protein] synthase (encoded by HS07707). While all enzymes have been shown to act with substrates having chain lengths up to 16 carbon atoms, the physiological relevance of products longer than octanoate (used as a precursor for (R)-lipoate biosynthesis), however, is not clear. The final product of this pathway is tetradecanoate, based on an observation reported from Neurospora crassa [PMID 2137086]. Some studies reported that plant mitochondria also produce palmitate [PMID 9037098] and even stearate [PMID 10671542]. Simlar reports have not been made for the mammalian system.
